Complex: FSHR-GPER1 complex
Species: Homo sapiens
Database: CORUM
Description: Both FSHR and GPER existed as pre-existing monomers, homomers, and heteromers. Although both receptors formed a similar percentage of monomers, within the associated populations FSHR exhibited a greater number of homomers over heteromers, whereas conversely the predominant associated form for GPER was heteromers with FSHR. FSH Stimulation of FSHR-GPER heteromers promotes cell viability via inhibition of cAMP signaling. Disruption of FSHR-GPER heteromer formation results in FSH-induced decrease in cell viability (PMID: 33299978).
Functions: plasma membrane; G protein-coupled receptor signaling pathway; follicle-stimulating hormone signaling pathway; regulation of cAMP-mediated signaling
Cell line: HEK293 cells
Purification: bioluminescence resonance energy transfer
Reference: PMID 33299978

Subunits (2):
- FSHR (follicle stimulating hormone receptor): Follicle-stimulating hormone receptor
- GPER1 (G protein-coupled estrogen receptor 1): G-protein coupled estrogen receptor 1
